Domiodol (USAN)
KEGG drug D03888

Properties:
* Formula: C5H9IO3
* Exact mass: 243.9596
* Mol weight: 244.03

Efficacy:
* Mucolytic

Classification:
* Anatomical Therapeutic Chemical (ATC) classification > R RESPIRATORY SYSTEM > R05 COUGH AND COLD PREPARATIONS > R05C EXPECTORANTS, EXCL. COMBINATIONS WITH COUGH SUPPRESSANTS > R05CB Mucolytics > R05CB08 Domiodol

Comment:
* ATC code: R05CB08

Cross-references:
* CAS: 61869-07-6
* PubChem: 17397972
* LigandBox: D03888
* J-GLOBAL: J18.142K
